Indican
Sus scrofa, Comparative Toxicogenomics Database, MeSH D007200

Effects on cell and tissue processes:
- [Bungarotoxins affects metabolic process] which results in decreased abundance of Indican, in Serum (PMID 34343594)
